Reaction: tRNA(Phe) + ATP + L-phenylalanine = diphosphate + AMP + L-Phenylalanyl-tRNA(Phe)
Not balanced or not checked.

The same reaction in each source database:
- Rhea: tRNA(Phe) + L-phenylalanine + ATP = L-phenylalanyl-tRNA(Phe) + AMP + diphosphate + H(+)

Names: phenylalanine--tRNA ligase
EC numbers: 6.1.1.20 (phenylalanine--tRNA ligase)
Source identifiers: Rhea 19413
MetaNetX MNXR166021
